DEOXY-RIBOSE-1P (cpd26845) in ModelSEED biochemistry

formula C5H9O7P, charge -2, mass 214.0; SMILES O=P([O-])([O-])OC1C[C@H](O)[C@@H](CO)O1; InChIKey KBDKAJNTYKVSEK-PYHARJCCSA-L

Synonyms: deoxyribose 1-phosphate

MetaCyc DEOXY-RIBOSE-1P

Formed in:
- Phosphate + Deoxyadenosine <=> Adenine + DEOXY-RIBOSE-1P (rxn19453, EC 2.4.2.1)
- Phosphate + Deoxyguanosine <=> Guanine + DEOXY-RIBOSE-1P (rxn19455, EC 2.4.2.1)
- Phosphate + Deoxyinosine <=> HYXN + DEOXY-RIBOSE-1P (rxn19457, EC 2.4.2.1)
- Phosphate + Thymidine <=> Thymine + DEOXY-RIBOSE-1P (rxn27328, EC 2.4.2.4)
- Phosphate + Deoxyuridine <=> Uracil + DEOXY-RIBOSE-1P (rxn27423)
Consumed in:
- DEOXY-RIBOSE-1P => DEOXY-RIBOSE-5P (rxn30648, EC 5.4.2.7)